Valine, leucine and isoleucine biosynthesis (KEGG pathway)

26 reactions in ModelSEED biochemistry, ordered through shared intermediates.

1. L-Threonine => NH3 + 2-Oxobutyrate
  L-threonine ammonia-lyase (2-oxobutanoate-forming), rxn00737; EC 4.3.1.19; dG'0 -5.7 +/- 1.0 kcal/mol (Group contribution)
2. NADH + CO2 + 2-Oxobutyrate <=> NAD + D-erythro-3-Methylmalate
  (2R,3S)-3-methylmalate:NAD+ oxidoreductase, rxn00735; EC 1.1.1.85
3. H2O + Citraconate <=> D-erythro-3-Methylmalate
  R03898, rxn02751; dG'0 -0.2 +/- 0.7 kcal/mol (eQuilibrator)
4. H2O + NAD + L-Leucine <=> NADH + NH3 + H+ + 4MOP
  L-leucine:NAD+ oxidoreductase (deaminating), rxn00804; EC 1.4.1.9; dG'0 2.7 +/- 0.0 kcal/mol (openTECR)
5. 2-Oxoglutarate + L-Leucine <=> L-Glutamate + 4MOP
  L-Leucine:2-oxoglutarate aminotransferase, rxn00806; EC 2.6.1.42, 2.6.1.6, 2.6.1.67; dG'0 -0.4 +/- 0.1 kcal/mol (openTECR)
6. 2-Oxoglutarate + L-Valine <=> L-Glutamate + 3-Methyl-2-oxobutanoate
  L-Valine:2-oxoglutarate aminotransferase, rxn00903; EC 2.6.1.42, 2.6.1.6
7. CoA + H+ + 2-Isopropylmalate <=> H2O + Acetyl-CoA + 3-Methyl-2-oxobutanoate
  acetyl-CoA:3-methyl-2-oxobutanoate C-acetyltransferase (thioester-hydrolysing, carboxymethyl-forming), rxn00902; EC 2.3.3.13, 4.1.3.12; dG'0 8.1 +/- 0.4 kcal/mol (eQuilibrator)
8. H2O + Pyruvate + Acetyl-CoA => CoA + H+ + D-Citramalate
  R07399, rxn05109; EC 2.3.1.182; dG'0 -8.1 +/- 0.3 kcal/mol (eQuilibrator)
9. D-Citramalate <=> H2O + Citraconate
  (R)-2-Methylmalate hydro-lyase, rxn02749; EC 4.2.1.35; dG'0 2.8 +/- 0.0 kcal/mol (openTECR)
10. Pyruvate + L-Valine <=> L-Alanine + 3-Methyl-2-oxobutanoate
  L-Valine:pyruvate aminotransferase, rxn00904; EC 2.6.1.66
11. H2O + NAD + L-Valine <=> NADH + NH3 + H+ + 3-Methyl-2-oxobutanoate
  L-Valine:NAD+ oxidoreductase(deaminating), rxn01045; EC 1.4.1.-, 1.4.1.23, 1.4.1.9
12. H2O + NAD + L-Isoleucine <=> NADH + NH3 + H+ + 3MOP
  L-Isoleucine:NAD+ oxidoreductase(deaminating), rxn01573; EC 1.4.1.9
13. 2-Oxoglutarate + L-Isoleucine <=> L-Glutamate + 3MOP
  L-Isoleucine:2-oxoglutarate aminotransferase, rxn01575; EC 2.6.1.42
14. 2-Isopropylmalate <=> H2O + 2-Isopropylmaleate
  2-Isopropylmalate hydro-lyase, rxn02789; EC 4.2.1.33; dG'0 1.6 +/- 0.5 kcal/mol (eQuilibrator)
15. 3-Isopropylmalate <=> H2O + 2-Isopropylmaleate
  3-Isopropylmalate hydro-lyase, rxn02811; EC 4.2.1.33; dG'0 -0.2 +/- 0.5 kcal/mol (eQuilibrator)
16. NAD + 3-Isopropylmalate <=> NADH + H+ + 2-isopropyl-3-oxosuccinate
  3-Isopropylmalate:NAD+ oxidoreductase, rxn03062; EC 1.1.1.85; dG'0 6.4 +/- 0.3 kcal/mol (eQuilibrator)
17. H+ + 2-isopropyl-3-oxosuccinate => CO2 + 4MOP
  R01652, rxn01208; dG'0 -3.1 +/- 1.3 kcal/mol (Group contribution)
18. NADP + 2,3-Dihydroxy-isovalerate <=> NADPH + H+ + 2-Oxo-3-hydroxyisovalerate
  (R)-2,3-Dihydroxy-3-methylbutanoate:NADP+ oxidoreductase (isomerizing), rxn03068; EC 1.1.1.86; dG'0 6.4 +/- 0.3 kcal/mol (eQuilibrator)
19. NADPH + H+ + 2-Oxo-3-hydroxyisovalerate <=> NADP + (R)-2,3-Dihydroxy-3-methylbutanoate
  ketol-acid reductoisomerase, (R)-2,3-Dihydroxy-3-methylbutanoate forming, rxn35530; dG'0 -6.4 +/- 0.3 kcal/mol (eQuilibrator)
20. (R)-2,3-Dihydroxy-3-methylbutanoate => H2O + 3-Methyl-2-oxobutanoate
  (R)-2,3-Dihydroxy-3-methylbutanoate hydro-lyase, rxn15467; EC 4.2.1.9; dG'0 -6.8 +/- 0.4 kcal/mol (eQuilibrator)
21. NADP + 2,3-Dihydroxy-3-methylvalerate <=> NADPH + H+ + (R)-3-Hydroxy-3-methyl-2-oxopentanoate
  (R)-2,3-Dihydroxy-3-methylpentanoate:NADP+ oxidoreductase (isomerizing), rxn03435; EC 1.1.1.86; dG'0 6.4 +/- 0.3 kcal/mol (eQuilibrator)
22. 2-Aceto-2-hydroxybutanoate <=> (R)-3-Hydroxy-3-methyl-2-oxopentanoate
  (S)-2-Aceto-2-hydroxybutanoate:NADP+ oxidoreductase (isomerizing), rxn03436; EC 1.1.1.86, 5.4.99.3; dG'0 0.0 +/- 0.0 kcal/mol (eQuilibrator)
23. 2,3-Dihydroxy-3-methylvalerate => H2O + 3MOP
  (R)-2,3-Dihydroxy-3-methylpentanoate hydro-lyase, rxn03437; EC 4.2.1.9; dG'0 -6.8 +/- 0.4 kcal/mol (eQuilibrator)
24. 2 Pyruvate + H+ => CO2 + (S)-2-Acetolactate
  pyruvate:pyruvate acetaldehydetransferase (decarboxylating), rxn15021; EC 2.2.1.6, 4.1.3.18
25. (S)-2-Acetolactate <=> 2-Oxo-3-hydroxyisovalerate
  (S)-2-Acetolactate methylmutase, rxn15511; EC 1.1.1.86, 5.4.99.3; dG'0 0.0 +/- 0.0 kcal/mol (eQuilibrator)
26. Pyruvate + H+ + 2-Oxobutyrate => CO2 + 2-Aceto-2-hydroxybutanoate
  pyruvate:2-oxobutanoate acetaldehydetransferase (decarboxylating), rxn08043; EC 2.2.1.6; dG'0 -10.6 +/- 1.2 kcal/mol (Group contribution)